# ankyrin repeat and SOCS box protein 8
KEGG ortholog K10330
Symbol: ASB8

Functional classification
  KEGG Orthology (KO) > Brite Hierarchies > Protein families: genetic information processing > Ubiquitin system
  Ubiquitin system > Ubiquitin ligases (E3) > Multi subunit type E3 > Cul5 complex > Target recognizing subunit

Genes in model organisms
  Homo sapiens (human): ASB8
  Mus musculus (house mouse): Asb8
  Rattus norvegicus (rat): Asb8
  Danio rerio (zebrafish): asb8

References
  Liu Y et al. Molecular cloning and characterization of the human ASB-8 gene encoding a novel member of ankyrin repeat and SOCS box containing protein family. Biochem Biophys Res Commun 300:972-9 (2003) doi:10.1016/S0006-291X(02)02971-6
